Epigenetic modification process leads to Expression of factors ruling proliferation, modified
Key event relationship 2970, AOP-Wiki
Upstream event: Epigenetic modification process
Downstream event: Expression of factors ruling proliferation, modified

Life stages: All life stages
Sex: Female

Part of:
- Activation of uterine estrogen receptor-alfa leading to endometrial adenocarcinoma, via epigenetic modulation (AOP 503)

Description:
Epigenetics, in general, can affect gene accessibility to several proteins involved in transcription and not only, such as methyl-CpG-binding proteins, with the final effect of modulating and altering gene transcription. Epigenetic modifications involve DNA methylation, histone modification and variants, and non-coding RNAs (Kobow et al., 2020). The main process that favors gene transcription is increased histone acetylation (Kobow et al., 2020). Whereas DNA methylation and non-coding RNAs are usually associated with transcription repression (Jones & Baylin, 2007). In particular, histone modifications have different effects based on the molecule that is added or removed (acetylation, phosphorylation, methylation). Generally, these modifications influence the binding of proteins (Fischle et al., 2005) and alter the contact between nucleosomes or histone and DNA (Grewal & Moazed, 2003). Indeed, histone acetylation of lysine, for example, is able to decrease the positive charge from lysine and therefore to favor a less-packed chromatin structure, therefore more accessible to transcription (Stephens et al., 2013). On the other hand, histone deacetylation favors a closed chromatin which is inaccessible to the transcription machinery. DNA methylation, instead, impede the binding of transcription factors to the DNA and also of transcription factors, since the methyl-CpG-binding proteins have a higher affinity for methylated cytosines in the promoter (Hark et al., 2000). Furthermore, these proteins are also able to recruit other proteins and form a complex with histone deacetylase activity, therefore reducing gene transcription (Boyes & Bird, 1991; Jin et al., 2005).
Finally, non-coding RNAs, like miRNAs, are able to modify the post-transcriptional gene expression, targeting the mRNAs (Bartel, 2004), but they are also involved in the recruitment of DNA methyltransferases (Poddar et al., 2017). lncRNAs are able to regulate gene expression of nearby genes (Mercer et al., 2009). Furthermore, they are able to recruit chromatin remodeling complexes to several loci (i.e., homebox loci) (Rinn et al., 2007).
It is important to underline that DNA methylation, histone modifications and non-coding RNAs cooperate to regulate gene expression. Also several miRNAs have been related to cancer: oncomiRs and tumor suppressive miRs (Esquela-Kerscher & Slack, 2006; Banno et al., 2014).

Biological plausibility:
Aberrant DNA methylation in cancer cells involves the silencing of tumor suppressor (through the hypermethylation) while oncogenes are hypomethylated and therefore their transcription is promoted (Robbins and Cotran 2015). The transcription of the oncogenes/tumor suppressors can also be altered through histone modifications, altering the chromatin structure in correspondence of those genes. One example is p16, a tumor suppressor able to slow the progression from G1 to S phase of the cell cycle, its promoter is often hypermethylated, and therefore silenced, in several tumors, like cervical cancer (Kumar et al., 2015). In addition to local hypermethylation of onco-suppressors, the methylation changes can occur also globally throughout the genome, and sometime the reason why is the mutation of DNA methyltransferases (Baylin & Jones, 2011).
Several genes, such as homeobox genes (e.g. HOPX), have been found to be methylated in human endometrioid adenocarcinoma (Chen et al., 2015; Yamaguchi et al. 2009). HOPX methylation occurs at CpG islands in regions associated to the promoter and results in decreased expression (Yamaguchi et al. 2009). In particular, the modulation of HOPX in endometrioid adenocarcinoma is restricted to gland epithelium with the exclusion of stroma and is also detectable in human samples of normal endometrial tissue adjacent to the tumor (Yamaguchi et al. 2009). This observation suggests that methylation and downregulation of HOPX gene and protein may represent early changes leading to the initiation process. Other observations reporting hypermethylation of promoter regions for cancer related genes in normal endometrial tissue closely adjacent to the endometrial cancer (Kanaya et al. 2003; Arafa et al. 2008) point to a possible role of hypermethylation as an early event which prefigures cells transformation.
Dense methylation of HOPX associated with CpG region resulting in a reduced gene expression is evident also in endometrial cancer cell lines like Ishikawa, HEC-1A and HHUA (Yamaguchi et al. 2009).
Hypomethylated genes involved in the expression of factors ruling endometrial cells proliferation (e.g. PAX2) have been found in human cells obtained by patient specimens (Wu et al. 2005). Hypomethylation of PAX2 is distinctive of endometrioid Type I cancer and is absent in endometrial cells obtained by age-matched healthy subjects, where the promoter of PAX2 is methylated (Wu et al. 2005). In these cells methylated CpG binds methyl-CpG binding proteins associated with transcription repression complexes containing mSin3A/HDAC1 with histone deacetylase activity (Wu et al. 2005), suggesting a complex an epigenetic modulation of the promoter based on DNA methylation/histone deacetylation joint action. Accordingly, the repression complex is faintly associated to PAX promoter in cancer (Type I) endometrial cells (Wu et al. 2005). The release of the methylated/deacetylated status is a condition sine qua non to allow transcription of factors modulating endometrial cell proliferation (Wu et al. 2005).
The observation of an increased total histone H3 acetylation in human specimens from patient affected by endometrial carcinoma supports its relevance in this type of tumor (Dai et al. 2021). The increased acetylation in UA specimens has been linked to the increased expression of specific modulators, like ACLY, also expressed in endometrial cancer cell lines (Dai et al. 2021). Silencing of ACLY in these cells reduces histone acetylation at lysine in position 27 (H3K27) and 9 (H3K9) and at lysine position 27 in DOHOD promoter, a factor contributing to endometrial cancer cell proliferation (Dai et al. 2021 – see essentiality for details). Both H3K27 and H3K9 are associated with higher transcription and thus considered as active enhancer marks. Accordingly, ACLY silencing reduces DOHOD expression (Dai et al. 2021). As a human counterpart, DOHOD mRNA expression is directly correlated to ACLY mRNA expression in specimens from EC patients (Dai et al. 2021).
Trefoil factor 3 (TFF3) - The promoter sequence of TFF3 from -700bp to +50 bp, a region where four transcription factor binding sites for FOXA2, c-Jun, SP-1 and SOX5 respectively are located, contains 13 CpGs (Pandey et al. 2017). Hypomethylation of this region leading to increased TFF3 expression has been observed in different type of tumors (Okada et al. 2005; Vestergaard et al. 2010). The degree of promoter methylation correlates with endogenous TFF3 expression in the retinoblastoma cell lines (Philippeit et al. 2014).
Endometrial carcinoma is also associated with the up-regulation or down-regulation of several miRNAs and lncRNAs (Boren et al., 2008; Chung et al., 2009; Wu et al., 2009; Devor et al., 2011; Zhai et al., 2015). For example, HOTAIR, a lncRNA, is able to modulate cell proliferation in endometrial cancer by interacting with miRNAs and regulated proteins (Chiyomaru et al., 2014; Rajagopal et al., 2020 Zhou et al. 2018).
Within RIZ1 main functions, there is the induction of the arrest between G2 and M phase of the cell cycle, therefore it has been defined as tumor suppressor gene (He et al., 1998; Yang et al., 2017). This evidence has been obtained in breast, liver, microsatellite-unstable colon cancers, and glioma, within others (He et al., 1998; Zhang et al., 2015). In these tumors its promoter region is methylated, and therefore its transcription is silenced, leading to cell cycle progression (Mori et al., 2011). Regarding endometrial cancer, a link between RIZ1 low expression and tumor progression has been established (Yang et al., 2017).

Uncertainties and inconsistencies:
The studies providing insight into molecular mechanisms of epigenetic regulation have been essentially performed in tumoral cells, thus in cells with an already altered biochemical background compared to control cells and already prompted to uncontrolled proliferation. The relevance of the different background of endometrial cancer cells compared to normal is evident also in the epigenetic modulation, e.g. promoters of factors that rule cell proliferation like PAX2 are hypomethylated in human primary endometrial cancer (type I) cells but methylated in the normal counterpart (Wu et al.2005). Hypomethylation favours the increase of PAX2 transcription in cancer cells by 3h exposure to TAM or E2 but not in normal cells (Wu et al.2005). No dose or time-response were performed in normal cells (Wu et al.2005).
The collection of studies retrieved identify several factors ruling cell proliferation altered in uterine adenocarcinoma and ERa positive cancer cells. Essentiality linking epigenetic modulation (via different pathways) to the expression of these factors is supported. Nevertheless, for some of these studies (Dai et al. 2021; Yamaguchi et al, 2009; Zhou et al. 2018) empirical evidence supported by the exposure to E2 or TAM is lacking. A regulation of HOPX, ACLY/DOHOD, HOTAIR independent from E2 cannot be excluded.

Quantitative understanding:
Dose-response relationship could be established for the expression of TFF3 after TAM exposure (Pandey et al. 2017) and for the expression of LSD1 after E2 exposure. TAM induced hypomethylation of TFF3 promoter occurred at 5 mM leading to and increased expression of TFF3 gene evident at 0.1-100 mM, both effects at 48h.
E2 increases LSD1 expression at 0.0001 – 0.001mM and increased cyclin D1 expression at 0.001mM, both effects at 24h.

References:
Arafa M, Kridelka F, Mathias V, Vanbellinghen JF, Renard I, Foidart JM, Boniver J, Delvenne P. High frequency of RASSF1A and RARb2 gene promoter methylation in morphologically normal endometrium adjacent to endometrioid adenocarcinoma. Histopathology 2008;53:525–32
Banno, K., Iida, M., Yanokura, M., Kisu, I., Iwata, T., Tominaga, E., Tanaka, K., & Aoki, D. (2014). MicroRNA in cervical cancer: OncomiRs and tumor suppressor miRs in diagnosis and treatment. TheScientificWorldJournal, 2014, 178075. https://doi.org/10.1155/2014/178075
Bartel D. P. (2004). MicroRNAs: genomics, biogenesis, mechanism, and function. Cell, 116(2), 281–297. https://doi.org/10.1016/s0092-8674(04)00045-5
Baylin, S. B., & Jones, P. A. (2011). A decade of exploring the cancer epigenome - biological and translational implications. Nature reviews. Cancer, 11(10), 726–734. https://doi.org/10.1038/nrc3130
Baylin, S. B., & Ohm, J. E. (2006). Epigenetic gene silencing in cancer - a mechanism for early oncogenic pathway addiction?. Nature reviews. Cancer, 6(2), 107–116. https://doi.org/10.1038/nrc1799
Boyes J, Bird A. DNA methylation inhibits transcription indirectly via a methyl-CpG binding protein. Cell. 1991;64(6):1123–1134
Dai M, Yang B, Chen J, Liu F, Zhou Y, Zhou Y, Xu Q, Jiang S, Zhao S, Li X, Zhou X, Yang Q, Li J, Wang Y, Zhang Z, Teng Y. Nuclear-translocation of ACLY induced by obesity-related factors enhances pyrimidine metabolism through regulating histone acetylation in endometrial cancer. Cancer Lett. 2021 Aug 10;513:36-49. doi: 10.1016/j.canlet.2021.04.024. Epub 2021 May 13. PMID: 33991616.
Esquela-Kerscher, A., & Slack, F. J. (2006). Oncomirs - microRNAs with a role in cancer. Nature reviews. Cancer, 6(4), 259–269. https://doi.org/10.1038/nrc1840
Fischle W, Tseng BS, Dormann HL, Ueberheide BM, Garcia BA, Shabanowitz J, Allis CD. Regulation of HP1-chromatin binding by histone H3 methylation and phosphorylation. Nature. 2005;438(7071):1116–1122. doi: 10.1038/nature04219.
Grewal SIS, Moazed D. Heterochromatin and epigenetic control of gene expression. Science. 2003;301(5634):798–802. doi: 10.1126/science.1086887.
Hark AT, Schoenherr CJ, Katz DJ, Ingram RS, Levorse JM, Tilghman SM. CTCF mediates methylation-sensitive enhancer-blocking activity at the H19/Igf2 locus. Nature. 2000;405(6785):486–489. doi: 10.1038/35013106.
He, L., Yu, J. X., Liu, L., Buyse, I. M., Wang, M. S., Yang, Q. C., Nakagawara, A., Brodeur, G. M., Shi, Y. E., & Huang, S. (1998). RIZ1, but not the alternative RIZ2 product of the same gene, is underexpressed in breast cancer, and forced RIZ1 expression causes G2-M cell cycle arrest and/or apoptosis. Cancer research, 58(19), 4238–4244.
Jin S-G, Jiang C-L, Rauch T, Li H, Pfeifer GP. MBD3L2 interacts with MBD3 and components of the NuRD complex and can oppose MBD2-MeCP1-mediated methylation silencing. The Journal of Biological Chemistry. 2005;280(13):12700–12709. doi: 10.1074/jbc.M413492200.
Jones PA, Baylin SB. The epigenomics of cancer. Cell. 2007;128(4):683–692. doi: 10.1016/j.cell.2007.01.029.
Kanaya T, Kyo S, Maida Y, Yatabe N, Tanaka M, Nakamura M, Inoue M. Frequent hypermethylation of MLH1 promoter in normal endometrium of patients with endometrial cancers. Oncogene 2003; 22:2352–60
Kobow, K., Reid, C. A., van Vliet, E. A., Becker, A. J., Carvill, G. L., Goldman, A. M., Hirose, S., Lopes-Cendes, I., Khiari, H. M., Poduri, A., Johnson, M. R., & Henshall, D. C. (2020). Epigenetics explained: a topic "primer" for the epilepsy community by the ILAE Genetics/Epigenetics Task Force. Epileptic disorders : international epilepsy journal with videotape, 22(2), 127–141. https://doi.org/10.1684/epd.2020.1143
Kumar, V., Abbas, A. K., & Aster, J. C. (2015). Robbins and Cotran pathologic basis of disease (Ninth edition.). Elsevier/Saunders.
Mercer, T. R., Dinger, M. E., & Mattick, J. S. (2009). Long non-coding RNAs: insights into functions. Nature reviews. Genetics, 10(3), 155–159. https://doi.org/10.1038/nrg2521
Mori, N., Yoshinaga, K., Tomita, K., Ohwashi, M., Kondoh, T., Shimura, H., Wang, Y. H., Shiseki, M., Okada, M., & Motoji, T. (2011). Aberrant methylation of the RIZ1 gene in myelodysplastic syndrome and acute myeloid leukemia. Leukemia research, 35(4), 516–521. https://doi.org/10.1016/j.leukres.2010.08.002
Okada H, Kimura MT, Tan D, Fujiwara K, Igarashi J, Makuuchi M, Hui AM, Tsurumaru M, Nagase H. Frequent trefoil factor 3 (TFF3) overexpression and promoter hypomethylation in mouse and human hepatocellular carcinomas. Int J Oncol. 2005; 26:369-377.
Pandey V., Zhang M., Chong Q., You M., Rushdiana Raquib A., Pandey A. K., Liu D., Liu L., Ma L., Jha S., Wu Z., Zhu T., Lobie P. E. et al Hypomethylation associated enhanced transcription of trefoil factor-3 mediates tamoxifen-stimulated oncogenicity of ER+ endometrial carcinoma cells. Oncotarget. 2017; 8: 77268-77291. Retrieved from https://www.oncotarget.com/article/20461/
Philippeit C, Busch M, Dunker N. Epigenetic control of trefoil factor family (TFF) peptide expression in human retinoblastoma cell lines. Cell Physiol Biochem. 2014; 34:1001-1014.
Poddar, S., Kesharwani, D., & Datta, M. (2017). Interplay between the miRNome and the epigenetic machinery: Implications in health and disease. Journal of Cellular Physiology, 232(11), 2938–2945.
Rinn, J. L. et al. Functional demarcation of active and silent chromatin domains in human HOX loci by noncoding RNAs. Cell 129, 1311–1323 (2007).
Stephens, K. E., Miaskowski, C. A., Levine, J. D., Pullinger, C. R., & Aouizerat, B. E. (2013). Epigenetic regulation and measurement of epigenetic changes. Biological research for nursing, 15(4), 373–381. https://doi.org/10.1177/1099800412444785
Vestergaard EM, Nexo E, Torring N, Borre M, Orntoft TF, Sorensen KD. Promoter hypomethylation and upregulation of trefoil factors in prostate cancer. Int J Cancer. 2010; 127:1857-1865.
Wu, H., Chen, Y., Liang, J. et al. Hypomethylation-linked activation of PAX2 mediates tamoxifen-stimulated endometrial carcinogenesis. Nature 438, 981–987 (2005). https://doi.org/10.1038/nature04225
Yamaguchi, S., Asanoma, K., Takao, T., Kato, K., & Wake, N. (2009). Homeobox gene HOPX is epigenetically silenced in human uterine endometrial cancer and suppresses estrogen-stimulated proliferation of cancer cells by inhibiting serum response factor. International Journal of Cancer, 124(11), 2577-2588. https://doi.org/10.1002/ijc.24217
Yang, T., Ren, C., Jiang, A., Yu, Z., Li, G., Wang, G., & Zhang, Q. (2017). RIZ1 is regulated by estrogen and suppresses tumor progression in endometrial cancer. Biochemical and biophysical research communications, 489(2), 96–102. https://doi.org/10.1016/j.bbrc.2017.05.095
You, J. S., & Jones, P. A. (2012). Cancer genetics and epigenetics: two sides of the same coin?. Cancer cell, 22(1), 9–20. https://doi.org/10.1016/j.ccr.2012.06.008
Zhang, C., Zhu, Q., He, H., Jiang, L., Qiang, Q., Hu, L., Hu, G., Jiang, Y., Ding, X., & Lu, Y. (2015). RIZ1: a potential tumor suppressor in glioma. BMC cancer, 15, 990. https://doi.org/10.1186/s12885-015-2023-1
Zhou Y, Wang C, Mao L, Wang Y, Xia L, Zhao W, Shen J, and Chen J. Long noncoding RNA HOTAIR mediates the estrogen-induced metastasis of endometrial cancer cells via the miR-646/NPM1 axis. Am J Physiol Cell Physiol 314: C690–C701, 2018. doi:10.1152/ajpcell.00222.2017
Zierau O, Helle J, Schadyew S, Morgenroth Y, Bentler M, Hennig A, Chittur S, Tenniswood M, Kretzschmar G. Role of miR-203 in estrogen receptor-mediated signaling in the rat uterus and endometrial carcinoma. J Cell Biochem. 2018 Jul;119(7):5359-5372. doi: 10.1002/jcb.26675. Epub 2018 Mar 14. PMID: 29331043.